MIR6509 (Homo sapiens): relations recorded in Comparative Toxicogenomics Database

MIR6509 is affected by sodium arsenite [PMID 34032870].